STXBP5-AS1 (Homo sapiens): relations recorded in Comparative Toxicogenomics Database

STXBP5-AS1 is affected by N-Nitrosopyrrolidine [PMID 32234424]; O-methyleugenol [PMID 32234424]; aflatoxin B1 [PMID 30157460, 32234424]; benzo[a]pyrene [PMID 30157460]; bisphenol A [PMID 31601247, 31715268]; methylmercury chloride [PMID 28001369].